Pathway: UMP biosynthesis via de novo pathway
Organism: Kodamaea ohmeri (Yeast) (Yamadazyma ohmeri)

Class: Pyrimidine metabolism

Sub-pathway: UMP from orotate
Step 2 of 2: Orotidine 5'-phosphate decarboxylase, gene URA3, UniProt P48844, EC 4.1.1.23
  orotidine 5'-phosphate + H(+) = UMP + CO2 [RHEA:11596]
